# NFIB
Organism: Homo sapiens
Identifier: O00712
Protein name: Nuclear factor 1 B-type

Regulation collected from pathway and interaction resources:
FOXA1 (Hepatocyte nuclear factor 3-alpha) activates NFIB [SIGNOR; PMID 24801505]
NFIB (Nuclear factor 1 B-type) inhibits NFIB [SIGNOR; PMID 9099724]
ESR1 (Estrogen receptor) induces transcription of NFIB [DoRothEA-A, HTRIdb, IntAct, PAZAR, ReMap, DoRothEA confidence A; PMID 18414489, 26153859]
AR (Androgen receptor) regulates transcription of NFIB [ARACNe-GTEx, HOCOMOCO, HTRIdb, ReMap, DoRothEA confidence B; PMID 20610535]
hsa-miR-1246 targets the mRNA of NFIB [miRTarBase, ncRDeathDB; PMID 25591821]
hsa-miR-138-5p targets the mRNA of NFIB [miRTarBase; PMID 34783303]
hsa-miR-21 targets the mRNA of NFIB [miRTarBase, miRecords; PMID 18384814]
hsa-miR-302a-3p targets the mRNA of NFIB [miRTarBase; PMID 31754405]
hsa-miR-323b-3p targets the mRNA of NFIB [miRTarBase; PMID 31908480]
hsa-miR-326 targets the mRNA of NFIB [miRTarBase; PMID 37950757]
hsa-miR-346 targets the mRNA of NFIB [miRTarBase; PMID 31807116]
hsa-miR-372-3p targets the mRNA of NFIB [miRTarBase; PMID 21608007]
hsa-miR-373-3p targets the mRNA of NFIB [miRTarBase; PMID 21608007]
hsa-miR-626 targets the mRNA of NFIB [miRTarBase; PMID 35711020]

Intercellular roles and location: intracellular